MNXR202784: pentaprenyl-diphosphate diphosphate-lyase [cyclizing, talaropentaene-forming]

Reaction: diphosphate + talaropentaene = all-trans-hexaprenyl diphosphate
Mass and charge balanced.
EC numbers: 4.2.3.220 (talaropentaene synthase)

The same reaction in each source database:
- KEGG R13292 (pentaprenyl-diphosphate diphosphate-lyase [cyclizing, talaropentaene-forming]): all-trans-Hexaprenyl diphosphate <=> Talaropentaene + Diphosphate
- Rhea 77971: all-trans-hexaprenyl diphosphate = talaropentaene + diphosphate
